Geranyl-hydroxybenzoate (cpd19401) in ModelSEED biochemistry

formula C17H21O3, charge -1, mass 274.0; SMILES CC(C)=CCC/C(C)=C/Cc1cc(C(=O)[O-])ccc1O; InChIKey HKIMBCGCVPYUTJ-NTUHNPAUSA-M

Synonyms: 3-[(2E)-3,7-dimethylocta-2,6-dien-1-yl]-4-hydroxybenzoate; 3-geranyl-4-hydroxybenzoate; 3-geranyl-4-hydroxybenzoate anion; geranyl-4-hydroxybenzoate; geranyl-p-hydroxybenzoate

KEGG C18131; MetaCyc CPD-9318; ChEBI 60878

Formed in:
- 4-Hydroxybenzoate + Geranyldiphosphate => PPi + Geranyl-hydroxybenzoate (rxn15910, EC 2.5.1.93)
- Geranylhy droquinone => Geranyl-hydroxybenzoate (rxn15911)
Consumed in:
- Geranyl-hydroxybenzoate => CO2 + Geranylhy droquinone (rxn25234)